Organism: Homo sapiens
Source: TCDB, family

Members (4):
- A8K768, TMEM14A, TMEM14B, TMEM14C

Category: Fatty Acid Exporter (FAX)